Pathway: L-valine biosynthesis
Organism: Lactococcus lactis subsp. cremoris (strain MG1363)

Class: Amino-acid biosynthesis

Sub-pathway: L-valine from pyruvate
Step 2 of 4: Ketol-acid reductoisomerase (NADP(+)), gene ilvC (llmg_1277), UniProt A2RKQ6, EC 1.1.1.86
  (2R)-2,3-dihydroxy-3-methylbutanoate + NADP(+) = (2S)-2-acetolactate + NADPH + H(+) [RHEA:22068]
  (2R,3R)-2,3-dihydroxy-3-methylpentanoate + NADP(+) = (S)-2-ethyl-2-hydroxy-3-oxobutanoate + NADPH + H(+) [RHEA:13493]
  Cofactors: Mg(2+)
  Evidence for the pathway: by sequence model
Step 3 of 4: Dihydroxy-acid dehydratase, gene ilvD (llmg_1280), UniProt A2RKQ9, EC 4.2.1.9
  (2R)-2,3-dihydroxy-3-methylbutanoate => 3-methyl-2-oxobutanoate + H2O [RHEA:24809]
  (2R,3R)-2,3-dihydroxy-3-methylpentanoate => (S)-3-methyl-2-oxopentanoate + H2O [RHEA:27694]
  Cofactors: [2Fe-2S] cluster, Mg(2+)
  Function: Functions in the biosynthesis of branched-chain amino acids. Catalyzes the dehydration of (2R,3R)-2,3-dihydroxy-3-methylpentanoate (2,3-dihydroxy-3-methylvalerate) into 2-oxo-3-methylpentanoate (2-oxo-3-methylvalerate) and of (2R)-2,3-dihydroxy-3-methylbutanoate (2,3-dihydroxyisovalerate) into 2-oxo-3-methylbutanoate (2-oxoisovalerate), the penultimate precursor to L-isoleucine and L-valine, respectively.
  Evidence for the pathway: by sequence model
